DOCK10
Organism: Homo sapiens
Identifier: Q96BY6
Protein name: Dedicator of cytokinesis protein 10

Regulation collected from pathway and interaction resources:
1. MYC (Myc proto-oncogene protein) inhibits DOCK10 [SPIKE; PMID 17093053]
2. FOXP3 (Forkhead box protein P3) regulates transcription of DOCK10 [HTRIdb; PMID 20554955]
3. Binding partners, no direction known: LURAP1 [HPRD, SPIKE; PMID 16189514, 17145710]

Intercellular roles and location: intracellular
NetPath pathways: Thymic stromal lymphopoietin (TSLP)